MNXR159939: O antigen group O:41 flippase

Reaction: Periplasmic O antigen group O:41 polysaccharide with a short chain length (15 repeat units) [side 1] = Periplasmic O antigen group O:41 polysaccharide with a short chain length (15 repeat units) [side 2]
Mass and charge balanced. Transport between compartments.

The same reaction in each source database:
- BiGG OA41F (O antigen group O:41 flippase): Periplasmic O antigen group O:41 polysaccharide with a short chain length (15 repeat units) [periplasm] = Periplasmic O antigen group O:41 polysaccharide with a short chain length (15 repeat units) [cytosol]
